hsa-miR-10b-5p
Homo sapiens, miRTarBase

Content: experimentally tested microRNA to target interactions; genes are those of the organism named

Repressed targets with strong evidence (37):
- RSRC1 (arginine and serine rich coiled-coil 1): Luciferase reporter assay; PMID 26881967
- BCL2L11 (BCL2 like 11): Luciferase reporter assay, Western blot (site UGAUGAAUUUUGACAGGGUAAUU); PMID 21471404
- PIK3CA (phosphatidylinositol-4,5-bisphosphate 3-kinase catalytic subunit alpha): Luciferase reporter assay, Western blot; PMID 25896413
- SRSF1 (serine and arginine rich splicing factor 1): Luciferase reporter assay (site UACAUGUGGGUACAGGGUG); Luciferase reporter assay, westernblotting, qrt-pcr; PMID 21118818, 33982889
- CDKN1A (cyclin dependent kinase inhibitor 1A): Luciferase reporter assay, Western blot (site CUCCUCUAAGGUUGGGCAGGGUGAC); PMID 21471404
- GP1BA (glycoprotein Ib platelet subunit alpha): Luciferase reporter assay, qRT-PCR (site ACTCCCU, ACAGGGU); PMID 27834869
- TFAP2C (transcription factor AP-2 gamma): Luciferase reporter assay, Western blot (site GUUUUAUUCAUAUAUAUACAGGGUAUUAA); PMID 21471404
- HOXD10 (homeobox D10): Luciferase reporter assay, Western blot, Reporter assay (site TCGTAATGCAGGGTA, TCGTAAATGCACCCAA); Luciferase reporter assay, Western blot (site GTAATGCAGGGTA); Luciferase reporter assay; Reporter assay; Western blot; Immunohistochemistry, In situ hybridization, Luciferase reporter assay, qRT-PCR, Western blot (site UUUUUUCAUCGUAAUGCAGGGUAA); Luciferase reporter assay, qRT-PCR, Western blot (site UUUUUCAUCGUAAUCCAGGGUAA, UUUUUCAUCGUAAUGGUCCCAAA); Luciferase reporter assay, Immunocytochemistry, Western blot (site UUUUUCAUCGUAAUG-CAGGGUAA); Immunohistochemistry, qRT-PCR, Western blot; Luciferase reporter assay, Western blot, Other, Reporter assay, Immunohistochemistry, In situ hybridization, qRT-PCR, 3'LIFE, Immunocytochemistry; PMID 17898713, 21419107, 23034333, 21642433, 22766763, 22293682, 24573354, 24376640, 26311318, 19935707
- MBNL2 (muscleblind like splicing regulator 2): Luciferase reporter assay; PMID 26881967
- CDKN2A (cyclin dependent kinase inhibitor 2A): Luciferase reporter assay, Western blot (site CACCGAAGGUCCUACAGGGCC); PMID 21471404
- MAPRE1 (microtubule associated protein RP/EB family member 1): Luciferase reporter assay (site ACCUGGUCUUUCUUGACAGGGUU); PMID 21562367
- HTATIP2 (HIV-1 Tat interactive protein 2): Luciferase reporter assay, qRT-PCR, Western blot (site  ACCAAAUCGGUAAUUUCAGGGUC, ACCAAAUCGGUAAUUUGTCCCAC); PMID 24096486
- RIGI (RNA sensor RIG-I): Luciferase reporter assay; PMID 25312779
- PDCD4 (programmed cell death 4): Western blot; PMID 22766763
- SART3 (spliceosome associated factor 3, U4/U6 recycling protein): Luciferase reporter assay; PMID 26881967
- KLF4 (KLF transcription factor 4): Luciferase reporter assay, Western blot (site GGAAGUUGUGGAUAUCAGGGUAU, GGAAGUUGUGGAUAUCTCCCUAU); Flow, qRT-PCR, Western blot; Luciferase reporter assay, qRT-PCR, Western blot (site GGAAGUUGUGGUAUCAGGGUAU, GGAAGUUGUGGUAUGUCCCAU); Luciferase reporter assay, qRT-PCR, Western blot (site 5'GGAAGUUGUGGAUAUCAGGGUAU3', 5'GGAAGUUGUGGAUAUGUCCCAUU3'); Luciferase reporter assay (site GGAAGUUGUGGAUGUCAGGGUAU, GGAAGUUGUGGAUGUUGCGCCAU); Luciferase reporter assay, Western blot (site GGAAGUUGUGGAUAUCAGGGUAU, GGAAGUUGUGGAUAUAUCAUGCC); PMID 20075075, 24216130, 24573354, 26191201, 27669739, 27764757
- TRA2B (transformer 2 beta homolog): Luciferase reporter assay (site CAUUUAAAAGGUUUUUCUACUGAAUCCAGGGUA); PMID 21118818
- PTEN (phosphatase and tensin homolog): Immunoblot, Luciferase reporter assay, qRT-PCR; Luciferase reporter assay (site AGAUGUCCCA); Luciferase reporter assay (site UUACCCUAUACAUCCACAGGGUU); PMID 23384558, 24100613, 27113763
- SDC1 (syndecan 1): Luciferase reporter assay (site ucgcucaugugugcaacagggua); Luciferase reporter assay; PMID 22573479, 23206733
- MBNL1 (muscleblind like splicing regulator 1): Luciferase reporter assay; PMID 26881967
- HOXB3 (homeobox B3): Luciferase reporter assay, qRT-PCR, Western blot (site ACAGGGUA); PMID 27447302
- TIAM1 (TIAM Rac1 associated GEF 1): Luciferase reporter assay, qRT-PCR, Western blot (site CUUCAUGCCAACGAAACAGGGUA); PMID 24481854
- PAX6 (paired box 6): Luciferase reporter assay; PMID 23034333
- AKT1 (AKT serine/threonine kinase 1): qRT-PCR, Western blot; PMID 27347488
- ZEB1 (zinc finger E-box binding homeobox 1): Luciferase reporter assay, Western blot; PMID 25896413
- E2F7 (E2F transcription factor 7): Luciferase reporter assay, Western blotting (site AACACAUU); PMID 32592206
- NCOR2 (nuclear receptor corepressor 2): qRT-PCR, Western blot; PMID 21212796
- KL (klotho): Luciferase reporter assay, Western blot; PMID 25988292
- MBNL3 (muscleblind like splicing regulator 3): Luciferase reporter assay; PMID 26881967
- PIEZO1 (piezo type mechanosensitive ion channel component 1 (Er blood group)): Luciferase reporter assay (site CACUGAUGAAUUUUGACAGGGUA); PMID 22322955
- TP53 (tumor protein p53): Luciferase reporter assay; PMID 23034333
- NOTCH1 (notch receptor 1): Luciferase reporter assay; PMID 23034333
- CREB1 (cAMP responsive element binding protein 1): Luciferase reporter assay; PMID 26796749
- CSMD1 (CUB and Sushi multiple domains 1): Immunocytochemistry, Immunohistochemistry, Luciferase reporter assay, qRT-PCR; PMID 27756250
- NF1 (neurofibromin 1): GFP reporter assay, Luciferase reporter assay, Microarray, qRT-PCR (site ACTAATTCTGAGCAACTTA, ACTAATTCTGAGCAGGGTA); PMID 20550523
- PPARA (peroxisome proliferator activated receptor alpha): Luciferase reporter assay, qRT-PCR, Western blot (site GUACAGAGUUAAUUUCAGGGUAC, AGAGUUAAUUUCACCCAACAGUUUU); PMID 19780876
- TPM1 (tropomyosin 1): Western blot; PMID 22766763

Tested and not found to be a functional target (2):
- NRP2 (neuropilin 2): Reporter assay; PMID 21642433
- NR4A3 (nuclear receptor subfamily 4 group A member 3): Reporter assay; PMID 21642433

Weak evidence from 3'LIFE, PMID 25074381 (23):
OLFM3, ANXA7, MYF5, HOXD1, SREBF1, HIVEP2, HOXD11, GATA3, FXR2, STAT6, LYL1, RARG, TCF15, DPF2, TCF19, USP6, ZMYND11, NCOA6, DLX1, ASCL2, NUAK2, HHAT, CRK

Weak evidence from CLASH, PMID 23622248 (105):
RPS9 ZNF318 PRPF8 ATG13 TXNDC16 GK PABPC1 NAP1L1 IPCEF1 PTPRT PIK3CD LEMD3 KBTBD6 PPP3CB PLA2G4F PPP1R13B AP3M1 APLNR COL6A2 FASN XPO7 STT3A CSNK2A1 KIF21A RTKN2
LRP3 PSMD11 LMF2 TUBA1B INHBA DDHD2 SURF6 SLC2A3 SETD7 SPOUT1 HSPA1B UHRF1 NPTX1 ILRUN SLC25A5 SLC25A30 POLR2A EPHA4 TSPAN33 STK33 FEM1B ERLIN1 RALBP1 TENM3 PARL
GLB1L3 H2AC16 ACTG1 HNRNPF BLTP2 SYT11 NUFIP2 IGSF1 MSL3 NSD3 ORAI2 NEK7 SCMH1 RGP1 FAM13A NIPSNAP2 DMWD ACLY CHPF2 CLPTM1 LRRC59 DIAPH2 ESYT1 RPS8 THUMPD1
ADRA1B LSS RBM17 MT-ND6 UBE2Z FUT6 COPS5 PRMT7 ZC3H18 GRINA CDK2 CTBP1 PRRC2C RUNDC3B CDK12 ARFGEF1 PFAS PSMD13 SMCHD1 EIF1 MSTO1 CAMSAP3 USP3 LAMC1 GLOD4
DLAT UROD EXTL3 AASDH HK1

Weak evidence from HITS-CLIP, PMID 19536157 (8):
- CRY2 (cryptochrome circadian regulator 2)
- CSGALNACT1 (chondroitin sulfate N-acetylgalactosaminyltransferase 1)
- DGAT1 (diacylglycerol O-acyltransferase 1)
- ELOVL7 (ELOVL fatty acid elongase 7)
- FBXO31 (F-box protein 31)
- KIAA1143 (KIAA1143)
- OPA3 (outer mitochondrial membrane lipid metabolism regulator OPA3)
- SAPCD2 (suppressor APC domain containing 2)

Weak evidence from HITS-CLIP, PMID 21572407 (17):
- AHSA2P (activator of HSP90 ATPase homolog 2, pseudogene)
- ANP32E (acidic nuclear phosphoprotein 32 family member E)
- AXL (AXL receptor tyrosine kinase)
- CDC6 (cell division cycle 6)
- CFAP97D1 (CFAP97 domain containing 1)
- CRIPT (CXXC repeat containing interactor of PDZ3 domain)
- GK5 (glycerol kinase 5)
- H6PD (hexose-6-phosphate dehydrogenase/glucose 1-dehydrogenase)
- LIX1L (limb and CNS expressed 1 like)
- MRPS14 (mitochondrial ribosomal protein S14)
- NUDT4 (nudix hydrolase 4)
- PDK3 (pyruvate dehydrogenase kinase 3)
- PPFIBP1 (PPFIB scaffold protein 1)
- SIRAL2 (SIR2 antiphage like 2)
- TIMM50 (translocase of inner mitochondrial membrane 50)
- TMEM170A (transmembrane protein 170A)
- XPNPEP3 (X-prolyl aminopeptidase 3)

Weak evidence from HITS-CLIP, PMID 23313552 (25):
- USP6NL (USP6 N-terminal like)
- CENPL (centromere protein L)
- APOC3 (apolipoprotein C3)
- FZD2 (frizzled class receptor 2)
- PHAX (phosphorylated adaptor for RNA export)
- HHIP (hedgehog interacting protein)
- SLC5A5 (solute carrier family 5 member 5)
- ACAD8 (acyl-CoA dehydrogenase family member 8)
- ZNF708 (zinc finger protein 708)
- TMEM127 (transmembrane protein 127)
- CARD8 (caspase recruitment domain family member 8)
- MCTS1 (MCTS1 re-initiation and release factor)
- CLN8 (CLN8 transmembrane ER and ERGIC protein)
- TASOR (transcription activation suppressor)
- UBXN7 (UBX domain protein 7)
- ZNF574 (zinc finger protein 574)
- XIAP (X-linked inhibitor of apoptosis)
- ACOT13 (acyl-CoA thioesterase 13)
- C1GALT1 (core 1 synthase, glycoprotein-N-acetylgalactosamine 3-beta-galactosyltransferase 1)
- WDR77 (WD repeat domain 77)
- FRRS1 (ferric chelate reductase 1)
- ZNF394 (zinc finger protein 394)
- CNKSR3 (CNKSR family member 3)
- EXOSC2 (exosome component 2)
- AHCY (adenosylhomocysteinase)

Weak evidence from HITS-CLIP, PMID 23824327 (28):
- MAVS (mitochondrial antiviral signaling protein)
- MTX3 (metaxin 3)
- SLC24A4 (solute carrier family 24 member 4)
- C3orf36 (chromosome 3 putative open reading frame 36)
- GSR (glutathione-disulfide reductase)
- HLA-E (major histocompatibility complex, class I, E)
- TMEM109 (transmembrane protein 109)
- RESF1 (retroelement silencing factor 1)
- TTYH3 (tweety family member 3)
- CHMP1B (charged multivesicular body protein 1B)
- LILRA2 (leukocyte immunoglobulin like receptor A2)
- CCS (copper chaperone for superoxide dismutase)
- ALKBH4 (alkB homolog 4, lysine demethylase)
- SLC11A2 (solute carrier family 11 member 2)
- CCNG1 (cyclin G1)
- CHAF1B (chromatin assembly factor 1 subunit B)
- SFT2D2 (SFT2 domain containing 2)
- ATP1B4 (ATPase Na+/K+ transporting family member beta 4)
- BORCS5 (BLOC-1 related complex subunit 5)
- KLHDC8A (kelch domain containing 8A)
- CHDH (choline dehydrogenase)
- RNF2 (ring finger protein 2)
- ZNF445 (zinc finger protein 445)
- POU2F2 (POU class 2 homeobox 2)
- C6orf89 (chromosome 6 open reading frame 89)
- API5 (apoptosis inhibitor 5)
- FAHD1 (FAH domain containing oxaloacetate decarboxylase 1)
- PHF20 (PHD finger protein 20)

Weak evidence from HITS-CLIP, PMID 27418678 (1):
- ZNF878 (zinc finger protein 878)

Weak evidence from Immunocytochemistry, qRT-PCR, PMID 26392359 (1):
BRCA1

Weak evidence from PAR-CLIP, HITS-CLIP, PMID 21572407 (1):
IRGQ

Weak evidence from PAR-CLIP, PMID 20371350 (4):
- ACVR2A (activin A receptor type 2A)
- CADM1 (cell adhesion molecule 1)
- RAPGEF2 (Rap guanine nucleotide exchange factor 2)
- TPM4 (tropomyosin 4)

Weak evidence from PAR-CLIP, PMID 21572407 (17):
ARHGAP18, NDUFB5, ORC1, PAICS, RPS15A, SLC25A43, TMEM101, FUT1, SNX4, CSRNP3, ZNF280B, RORA, WDR13, ZNF223, CRLF3, ARSK, TRIM2

Weak evidence from PAR-CLIP, PMID 22012620 (10):
GSS, HMGN2, MTRNR2L10, MTRNR2L11, MTRNR2L3, MTRNR2L7, RAB15, SYNPO, UGDH, ZNF502

Weak evidence from PAR-CLIP, PMID 22100165 (1):
- SFRP1 (secreted frizzled related protein 1)

Weak evidence from PAR-CLIP, PMID 22291592 (1):
GRK6

Weak evidence from PAR-CLIP, PMID 23446348 (21):
DVL3, URGCP, KCTD11, PAFAH1B1, ONECUT3, FHL2, NR2C2, ANKRD33B, SON, TFPI, USP9X, CMPK1, ZNF460, MAPKAPK5, PLA2G2C, TMT1A, ID4, GPCPD1, CNOT6, S1PR2, EBNA1BP2

Weak evidence from PAR-CLIP, PMID 23592263 (6):
H3-3B, H3-5, MKNK2, POC1A, PPP1R15B, TMED5

Weak evidence from PAR-CLIP, PMID 24398324 (1):
- RBM12B (RNA binding motif protein 12B)

Weak evidence from PAR-CLIP, PMID 26701625 (2):
AHCYL2, FEM1A

Weak evidence from PAR-CLIP, PMID 27292025 (13):
FOXRED2, SRP19, ATIC, ZBTB8A, NCBP3, CCDC8, ZNF329, SLC48A1, QPCT, LPIN3, CD3D, PSD4, TMED4
